The TMEM214 Glucose Transporter Regulator (TMEM214) Family (TC 8.A.209)
============================================================

Transporter Classification Database family. Class 8: Accessory Factors Involved in Transport; subclass 8.A: Auxiliary transport proteins.

8.A.214. The TMEM214 Glucose Transporter Regulator (TMEM214) Family TMEM214 is a critical mediator, in cooperation with CASP4, of ER-stress induced apoptosis. It is required for the activation of CASP4 following endoplasmic reticulum stress. It also regulates midgut glucose uptake and systemic glucose homeostasis in Drosophila melanogaster (Li et al. 2023). The sodium-glucose transporter 1 (SGLT1; SLC5A1), the primary glucose uptake transporter in the small intestine, is regulated by TMEM214. The Drosophila SLC5A1 exhibits properties consistent with a role in regulating the dietary sodium:glucose transporter in the Drosophila midgut, the equivalence of the mammalian small intestine. Drosophila dTMEM214 acts in the midgut enterocytes to regulate systemic glucose homeostasis and glucose uptake. Li et al. 2023 showed that dTMEM214 resides in the apical membrane and cytoplasm of midgut enterocytes, and that the proper subcellular distribution of dTMEM214 in the enterocytes is regulated by the Rab4 GTPase. As a corollary, Rab4 loss-of-function phenocopies dTMEM214 loss-of-function in the midgut as shown by a decrease in enterocyte glucose uptake and an alteration in systemic glucose homeostasis. dTMEM214 regulates the apical membrane localization of dSLC5A1 in the enterocytes, thereby showing that dTMEM214 is a molecular regulator of glucose transporter in the midgut.